Pathway figure: Mechanisms by which Th17 and Th22 pathways contribute to psoriasis and atopic dermatitis
Paper: The Th17 Pathway and Inflammatory Diseases of the Intestines, Lungs and Skin. Casey T. Weaver, et al. Annu Rev Pathol. ;8:477-512. PMC3965671, F6
Text mining of the figure suggests these Homo sapiens genes: AHR, GC, IL25, IL16, CCL20, CCL11, EOS, CCL24, CCL26, CXCL1, CXCL2, CXCL8, CCL5, CCL8, IL1B

Caption: Mechanisms by which Th17 and Th22 pathways contribute to psoriasis and atopic dermatitis. Psoriasis (left panel) and atopic dermatitis (right panel) are chronic inflammatory diseases of skin with distinct immunopathogeneses. In psoriasis, hyperproliferation and impaired differentiation of keratinocytes in the epidermis is caused by an inflammatory cascade primarily mediated by the signaling of cytokines produced by cells of the Th17 pathway within the dermis. IL-17A signaling into keratinocytes, in synergy with IL-22 and TNFα and potentially IFNγ, induces the production of a variety of pro-inflammatory proteins (AMPS, chemokines and cytokines), which results in a heightened immune state and the further recruitment and activation of immune cells that maintain chronic inflammation. IL-17A and IL-22 also induce the production of IL-20 and IL-24 by keratinocytes, which, with IL-22, induce keratinocyte hyperproliferation and hyperplasia, or acanthosis, that is a hallmark of the psoriatic pathology. Atopic dermatitis (AD) is distinguished by both defects in the terminal differentiation of the epidermis and the pattern of sustained inflammation (right panel). In AD, the barrier function of the cornified layer of the epidermis can be defective, resulting in increased sensitization to environmental antigens that primes a dysregulated Th2 response. Th2 cytokines promote the generation of antigen-specific IgE and the recruitment/expansion of mast cells, basophils and eosinophils. Similar to, yet distinct from, psoriasis, a variety of antimicrobial peptides (AMPs), cytokines and chemokines are up-regulated in AD, which contribute to maintenance of the underlying inflammation. It has been recently demonstrated that Th22 (and Tc22 cells; not shown) are prevalent in AD lesions, which contribute IL-22 that induces the epidermal hyperplasia that is characteristic of AD lesions. The relative contributions of Th2 and Th22 cells to pathogenesis has yet to be well explored, and there might well be a spectrum of disease in individual patients.
